Relations of Homo sapiens ITGB1 in Comparative Toxicogenomics Database, through Pathway Commons
Pathway Commons computed the links between genes from records about chemicals. Many just mean that two genes share a chemical or a treatment in the cited papers.

ITGB1 changes the state of AKT1 [PMID 32818624]; PTK2 [PMID 7532550, 8634433, 10521801, 11478803, 12794117, 16782899 and 1 more]; SRC [PMID 10228160, 11238661, 16227616, 17363377, 21071450, 32818624].
ITGB1 controls expression of BIRC5 [PMID 16628086]; CDH1 [PMID 32818624]; CDH2 [PMID 32818624]; CTNNB1 [PMID 32818624]; MMP9 [PMID 32818624]; RAD50; VIM [PMID 32818624].
ITGB1 has its expression controlled by IL1B; TGFB1 [PMID 30165855]; UCHL1 [PMID 33040242].
ITGB1 has its state changed by AKR1B10 [PMID 12500026, 21187079]; AKR1C3 [PMID 12500026, 21187079]; ALDH1A1 [PMID 11369141, 11718225, 27793605]; ALDH1A2 [PMID 10862743, 11369141, 11718225, 12547725, 16166285, 16368932 and 5 more]; ALDH1A3 [PMID 11369141, 11718225, 16207763, 16836633, 17473173, 17526768 and 2 more]; CYP26A1 [PMID 11369141, 11718225, 18059332]; CYP26B1 [PMID 11369141, 11718225, 29379198]; HCAR2 [PMID 11369141, 11718225, 16386710]; HCAR3 [PMID 11369141, 11718225, 16386710]; HMOX1 [PMID 11369141, 11718225, 21660147]; PPARG [PMID 11369141, 11718225]; PTGDS [PMID 11369141, 11718225, 16386710]; PTGS1 [PMID 11369141, 11718225, 16386710]; RDH10 [PMID 11369141, 11718225, 16982809]; SDR16C5 [PMID 11369141, 11718225, 27793605]; SLCO1B1 [PMID 12500026, 22394605, 23121773, 25106415]; SLCO1B3 [PMID 12500026, 23121773, 25106415]; SLCO2B1 [PMID 12500026, 23121773, 25106415]; TNF.
ITGB1 is affected by (20S)-ginsenoside Rh1 [PMID 21875580]; (24S)-24-hydroxycholesterol [PMID 24802026]; 17beta-estradiol [PMID 16912569, 20823114, 30165855]; 17beta-hydroxy-17-methylestra-4,9,11-trien-3-one [PMID 17541959]; 2,2',4,4'-Tetrabromodiphenyl ether [PMID 37385330]; 2,3,7,8-tetrachlorodibenzodioxine [PMID 15034205, 15056799, 15328365, 16611356, 16960034, 19684285]; 2-deoxy-D-glucose [PMID 27931795]; 27-Hydroxycholesterol [PMID 24802026]; 3'-amino-3'-deoxy-N(6),N(6)-dimethyladenosine [PMID 11274237]; 5-azacytidine [PMID 20823114]; 7alpha-hydroxycholesterol [PMID 24802026]; Altertoxin II [PMID 35405071]; Arg-Gly-Asp; Arsenic [PMID 16420308, 31135185]; Arsenic Trioxide [PMID 12852829, 26238599]; Bisphenol B [PMID 34186270]; CEDRELONE [PMID 31857088]; CGP 52608 [PMID 28238834]; CH-223191 [PMID 35405071]; Copper [PMID 24690739]; Cuprizon [PMID 34122009]; DDT [PMID 24820114]; Glucose [PMID 25503068, 31655124]; Glyphosate [PMID 31295307]; ML-7 [PMID 14691950, 16723733].
ITGB1 is affected by N(alpha)-methyl-L-tryptophan [PMID 31054353]; N-acetyl-L-cysteine [PMID 24820114]; Nicotine [PMID 11338295]; Octicizer; Ophiopogonin D [PMID 32818624]; Resveratrol [PMID 17404069]; Shikonin [PMID 23562787]; T-2 toxin [PMID 31299295, 34581912]; Y-27632 [PMID 14691950]; Zinc deficiency [PMID 18356318]; aflatoxin B1 [PMID 30157460]; all-trans-retinoic acid [PMID 11369141, 11718225, 23724009]; all-trans-retinol [PMID 17241391]; alternariol [PMID 35405071]; aluminium oxide [PMID 12209937]; aristolochic acid A [PMID 33212167]; atorvastatin [PMID 12500026]; atrazine [PMID 18585445]; aucubin [PMID 29408431]; beauvericin [PMID 32407736]; benomyl [PMID 25530041]; benzo[a]pyrene [PMID 15034205, 27901495, 31255691, 35405071]; beta-carotene [PMID 17034753]; bisphenol A [PMID 19497385, 25181051, 25534675, 27697584, 30816183, 30903817 and 5 more]; blebbistatin [PMID 16723733].
ITGB1 is affected by bucladesine [PMID 20823114]; cadmium atom [PMID 20570719, 22562489, 33040242]; cadmium dichloride [PMID 25596134, 28527916, 33129824]; caffeine [PMID 35688186]; cannabidiol [PMID 27932991, 30096889, 34122009]; carbamazepine [PMID 24752500]; carbendazim [PMID 25530041]; carmustine [PMID 18443378]; carvone [PMID 37059214]; chloroacetaldehyde [PMID 25596134]; chloropicrin [PMID 26352163, 28476498]; cidofovir anhydrous [PMID 25596134]; cisplatin [PMID 25596134, 27594783]; copper(II) sulfate [PMID 19549813]; curcumin [PMID 17291458]; cyclosporin A [PMID 25418342, 25596134]; dexamethasone [PMID 35405071]; diallyl trisulfide [PMID 28741790]; dibenzo[a,l]pyrene [PMID 31255691]; dibutyl phthalate [PMID 21266533, 34902519]; diclofenac [PMID 24752500]; dicrotophos [PMID 28302478]; dioxygen [PMID 25596134]; disulfiram [PMID 24690739]; doxorubicin [PMID 29803840].
ITGB1 is affected by enniatin [PMID 32407736]; ethyl trans-caffeate [PMID 24892518]; etodolac [PMID 16046235]; eugenol [PMID 17936526]; fenhexamid [PMID 25461557]; folic acid [PMID 16361273]; fructose [PMID 31655124]; fulvestrant [PMID 12154049, 25534675, 30611077]; genistein [PMID 26865667]; geranylgeraniol [PMID 12500026]; glycidyl methacrylate [PMID 36641056]; hydrogen peroxide [PMID 12419474, 20044591]; hydroquinone [PMID 19148301]; ifosfamide [PMID 25596134]; indirubin [PMID 15056799]; ivermectin [PMID 32959892]; latrunculin A [PMID 16723733]; lithocholic acid [PMID 21224350]; magnesium atom [PMID 12209937]; medroxyprogesterone acetate [PMID 20823114]; methotrexate [PMID 21678067, 24449571, 25339124, 37059214]; methyl methanesulfonate [PMID 23649840]; mevalonic acid [PMID 12500026]; microcystin-LR [PMID 35905885]; morusin [PMID 25476160].
ITGB1 is affected by myclobutanil [PMID 25461557]; perfluorohexanesulfonic acid [PMID 34843762]; phenytoin [PMID 15948689]; picoxystrobin [PMID 33512557]; poly(ethylene glycol) [PMID 22558349]; pravastatin [PMID 12500026]; quercetin [PMID 24802026]; quercitrin [PMID 25193878]; raloxifene hydrochloride [PMID 12154049, 19429434]; ribonucleotide; rotenone [PMID 33512557]; ruxolitinib [PMID 24820114]; simvastatin [PMID 17428261, 21874229]; sodium arsenite [PMID 16054901, 24431212]; spiromesifen [PMID 36464354]; tamoxifen [PMID 19429434]; temozolomide [PMID 31758290]; valproic acid [PMID 23179753, 28001369, 29154799]; vorinostat [PMID 19911379].
ITGB1 is in a complex with ITGA2 [PMID 3546305, 8387021, 9281592, 10397731, 12297042, 14681455 and 1 more]; ITGA3 [PMID 3546305, 9360995, 10811835, 11358957, 12297042, 14681455 and 2 more]; ITGA4 [PMID 3546305, 8757325, 10229664, 10623819, 11980922, 12070135 and 5 more]; ITGAV [PMID 2138612, 7532190, 12297042, 14681455, 19693543]; RORA.